Relations of Homo sapiens KIF13B in PhosphoSitePlus, through Pathway Commons

KIF13B has its phosphorylation controlled by MARK2 [PMID 17525332, 19664994, 19690332, 20058876, 20071362, 20166139 and 26 more].